Enzyme: hercynylcysteine S-oxide synthase
EC 1.21.3.10
Class: Oxidoreductases > Catalysing the reaction X-H + Y-H = X-Y > With oxygen as acceptor
Systematic name: hercynine,L-cysteine:oxygen [S-(hercyn-2-yl)-L-cysteine S-oxide-forming]
Also called: Egt1; Egt-1

## Reaction
  hercynine + L-cysteine + O2 = S-(hercyn-2-yl)-L-cysteine S-oxide + H2O

## Reactions in KEGG
  Hercynine + L-Cysteine + Oxygen <=> S-(Hercyn-2-yl)-L-cysteine S-oxide + H2O (R11014)

## Substrates
  hercynine; L-cysteine; O2

## Products
  S-(hercyn-2-yl)-L-cysteine S-oxide; H2O

## Pathways
  Histidine metabolism (map00340)
  Metabolic pathways (map01100)

## Comment
  Requires Fe2+ for activity. The enzyme, found in fungal species, is part of a fusion protein that also has the the activity of EC 2.1.1.44, L-histidine Nalpha-methyltransferase. It is part of the biosynthesis pathway of ergothioneine. The enzyme can also use L-selenocysteine to produce hercynylselenocysteine, which can be converted to selenoneine.

## Orthologs
  L-histidine Nalpha-methyltransferase / hercynylcysteine S-oxide synthase (EGT1, K20246)

## History
  EC 1.21.3.10 created 2015 as 1.14.99.51, transferred 2022 to EC 1.21.3.10

## References
  Pluskal T et al. Genetic and metabolomic dissection of the ergothioneine and selenoneine biosynthetic pathway in the fission yeast, S. pombe, and construction of an overproduction system. PLoS One 9:e97774 (2014) PMID:24828577
